EC 6.1.1.18: glutamine-tRNA ligase (BRENDA) (part 3 of 3)
Reaction: ATP + L-glutamine + tRNAGln = AMP + diphosphate + L-glutaminyl-tRNAGln

Protein in Vigna radiata var. radiata: studied in [Lea 1973]
Substrates and products in Vigna radiata var. radiata: ATP + L-glutamine + tRNAGln -> AMP + diphosphate + L-glutaminyl-tRNAGln [Lea 1973]; glutamine-dependent ATP-diphosphate exchange [Lea 1973]
Metals and ions in Vigna radiata var. radiata: Mg2+ (required) [Lea 1973]; Mg2+ (optimal concentration: 25 mM) [Lea 1973]; Mg2+ (Km: 8.9 mM) [Lea 1973]; Mn2+ (can replace Mg2+ in activation with 42% efficiency) [Lea 1973]
Activators (+) in Vigna radiata var. radiata: putrescine (can partially replace Mg2+ in activation, with 32% efficiency) [Lea 1973]; spermidine (can partially replace Mg2+ in activation, with 12% efficiency) [Lea 1973]; spermine (can partially replace Mg2+ in activation, with 35% efficiency) [Lea 1973]
Inhibitors (-) in Vigna radiata var. radiata: 4-Methyleneglutamine [Lea 1973]; albizziine [Lea 1973]; Br- (0.1 M, 50% inhibition) [Lea 1973]; Cl- (0.2 M, 50% inhibition) [Lea 1973]; Glutamic acid 4-hydroxamate [Lea 1973]; I- (0.06 M, 50% inhibition) [Lea 1973]; S-Carbamoylcysteine [Lea 1973]; S-Carbamoylserine [Lea 1973]; Theanine [Lea 1973]; tRNA (above 0.6 mg/ml) [Lea 1973]
Ki in Vigna radiata var. radiata: 0.06 mM for I- [Lea 1973]; 0.1 mM for Br- [Lea 1973]; 0.2 mM for Cl- [Lea 1973]
Source tissue in Vigna radiata var. radiata: seed [Lea 1973]
pH optimum in Vigna radiata var. radiata: 7.8 [Lea 1973]

Protein in Deinococcus radiodurans: studied in [Deniziak 2004]; glnS (P56926) [Deniziak 2007]
Reaction and mechanism in Deinococcus radiodurans: ATP + L-glutamine + tRNAGln = AMP + diphosphate + L-glutaminyl-tRNAGln (structurefunction relationship, overview) [Deniziak 2007]
Natural substrates and products in Deinococcus radiodurans: ATP + L-glutamine + tRNAGln -> AMP + diphosphate + L-glutaminyl-tRNAGln [Deniziak 2007]
Substrates and products in Deinococcus radiodurans: ATP + L-glutamine + tRNAGln(CUG) -> AMP + diphosphate + L-glutaminyl-tRNAGln(CUG) [Deniziak 2007]; ATP + L-glutamine + tRNAGln(UUG) -> AMP + diphosphate + L-glutaminyl-tRNAGln(UUG) [Deniziak 2007]; the Deinococcus radiodurans GlnRS is a structural hybrid between conventional GlnRS and AdT, EC 6.3.5.6, structurefunction relationship, the Yqey domain is involved in tRNAGln recognition and plays the role of an affinity enhancer of GlnRS for tRNAGln acting only in cis, overview [Deniziak 2007]
Cofactors in Deinococcus radiodurans: ATP [Deniziak 2007]
Metals and ions in Deinococcus radiodurans: Mg2+ [Deniziak 2007]
KM in Deinococcus radiodurans: effect of the isolated Yqey domain on the kinetic properties of GlnRS, overview [Deniziak 2007]
Subunits in Deinococcus radiodurans: the enzyme possesses a C-terminal extension of 215 residues appending the anticodon-binding domain, the Yqey domain, which constitutes a paralog of the Saccharomyces cerevisiae Yqey protein, structure-function relationship, the Yqey domain is involved in tRNAGln recognition and plays the role of an affinity enhancer of GlnRS for tRNAGln acting only in cis, overview [Deniziak 2007]
pH optimum in Deinococcus radiodurans: 7.2 (assay at) [Deniziak 2007]
Temperature optimum in Deinococcus radiodurans: 37 °C (assay at) [Deniziak 2007]
Crystal structure in Deinococcus radiodurans: vapour-diffusion method. Orthorombic crystals are obtained that belong to space group P2(1)2(1)2(1) and diffract to 2.3 A resolution [Deniziak 2004]; purified recombinant full-length GlnRS grown in microbatch in the presence of PEG 3350, X-ray diffraction structure determination and analysis at 2.3 A resolution, molecular replacement [Deniziak 2007]
Cloning in Deinococcus radiodurans: overexpression in Escherichia coli [Deniziak 2004]; expression of full length and C-terminal truncated GlnRS, lacking the the Yqey domain, and of the isolated Yqey protein, in Escherichia coli strain ER2566 [Deniziak 2007]
Names used in Deinococcus radiodurans: Gln-RS [Deniziak 2004]; GlnRS [Deniziak 2007]; Glutaminyl-tRNA synthetase [Deniziak 2007]

Protein in Toxoplasma gondii: TGME49_217460 (A0A125YXL3) [van Rooyen 2015]
Natural substrates and products in Toxoplasma gondii: ATP + L-glutamine + tRNAGln -> AMP + diphosphate + L-glutaminyl-tRNAGln [van Rooyen 2015]
Cofactors in Toxoplasma gondii: ATP [van Rooyen 2015]
Metals and ions in Toxoplasma gondii: Mg2+ (required) [van Rooyen 2015]
Variants in Toxoplasma gondii: construction of a C-terminal catalytic domain (QRS-C) of the QRS gene, a region corresponding to residues 255-805 of the annotated full-length gene, and of an N-terminal domain contruct [van Rooyen 2015]
pH optimum in Toxoplasma gondii: 7.5 (assay at) [van Rooyen 2015]
Temperature optimum in Toxoplasma gondii: 37 °C (assay at) [van Rooyen 2015]
Crystal structure in Toxoplasma gondii: purified recombinant His-tagged N-terminal and C-terminal domain fragments, sitting drop vapour diffusion method, mixing of 20 mg/ml protein in 25 mM Tris pH 7.5, 150 mM KCl, and 10 mM MgCl2, with 2 M ammonium sulfate, 5% isopropanol for the N-terminal fragment and 2 M ammonium sulfate for the C-terminal fragment, X-ray diffraction structure determination and analysis. No crystallization conditions can be identified for the full-length protein [van Rooyen 2015]
Cloning in Toxoplasma gondii: recombinant expression of His6-tagged wild-type full-length enzyme and truncated mutant enzymes in Escherichia coli strain BL21(DE3), optimization of expression conditions [van Rooyen 2015]
Purification in Toxoplasma gondii: recombinant His6-tagged wild-type full-length enzyme and truncated mutant enzymes from Escherichia coli strain BL21(DE3) by nickel affinity chromatography, ultrafiltration, and gel filtration, optimization of purification conditions [van Rooyen 2015]
Application in Toxoplasma gondii: drug development (the essential nature of the enzymes makes it an attractive targets for designing of drugs against important pathogenic protozoans like Toxoplasma) [van Rooyen 2015]
Names used in Toxoplasma gondii: Glutaminyl-tRNA synthetase [van Rooyen 2015]; QRS [van Rooyen 2015]

Protein in Thermus thermophilus: TTHA0549 (Q5SKU4) [Nachiappan 2020]
Natural substrates and products in Thermus thermophilus: ATP + L-glutamine + tRNAGln -> AMP + diphosphate + L-glutaminyl-tRNAGln [Nachiappan 2020]
Substrates and products in Thermus thermophilus: 2-methyladenosine 5'-(dihydrogenphosphate) + diphosphate + L-glutaminyl-tRNAGln -> ? [Nachiappan 2020]; 4-thiouracil 5'-phosphate + diphosphate + L-glutaminyl-tRNAGln -> ? [Nachiappan 2020]; 5-methyluridine 5'-phosphate + diphosphate + L-glutaminyl-tRNAGln -> ? [Nachiappan 2020]; ATP + L-glutamate + tRNAGln -> AMP + diphosphate + L-glutamyl-tRNAGln [Nachiappan 2020]; L-glutaminyl-AMP + tRNAGln -> L-glutaminyl-tRNAGln + AMP [Nachiappan 2020]
Crystal structure in Thermus thermophilus: docking and molecular dynamics simulation using substrates glutamine (Gln), glutamic acid (Glu), adenosine monophosphate (AMP), adenosine triphosphate (ATP), 5'-o-[n-(L-glutaminyl)-sulfamoyl]adenosine and substrate analogs (2-methyladenosine 5'-(dihydrogen phosphate), 4-thiouracil 5'-monophosphate, and 5-methyluridine 5'-monophosphate). Interactive changes are associated with substrate and catalytically important loops. tRNAGln specific for GlnRS interacts in the active site with 2'-OH on the ribose acceptor end of the tRNA. The maximum deviations and conformational changes of secondary structural elements are high in the loop regions of enzyme-substrate complexes [Nachiappan 2020]
Names used in Thermus thermophilus: GlnRS [Nachiappan 2020]; Glutaminyl-tRNA synthetase [Nachiappan 2020]

Protein in Lupinus luteus: studied in [Krzyzaniak 2000]
Natural substrates and products in Lupinus luteus: ATP + L-glutamine + tRNAGln -> AMP + diphosphate + L-glutaminyl-tRNAGln [Krzyzaniak 2000]
Cofactors in Lupinus luteus: ATP [Krzyzaniak 2000]
Localisation in Lupinus luteus: nucleus (enzyme DNA sequence contains a lysine-rich nuclear targeting sequence motif) [Krzyzaniak 2000]
Cloning in Lupinus luteus: DNA sequence determination and analysis, enzyme contains a N-terminal lysine-rich sequence KPKKKKEK, that may function as a nuclear targetng signal as well as in regulation of gene expression, since the 8 amino acid peptide derived from the motif interacts with DNA and changes the DNA molecule form from B to Z form [Krzyzaniak 2000]
Names used in Lupinus luteus: GlnRS [Krzyzaniak 2000]; glutaminyl tRNA synthetase [Krzyzaniak 2000]

Protein in Thermus thermophilus DSM 579: TTHA0549 (Q5SKU4) [Nachiappan 2020]
Natural substrates and products in Thermus thermophilus DSM 579: ATP + L-glutamine + tRNAGln -> AMP + diphosphate + L-glutaminyl-tRNAGln [Nachiappan 2020]
Substrates and products in Thermus thermophilus DSM 579: 2-methyladenosine 5'-(dihydrogenphosphate) + diphosphate + L-glutaminyl-tRNAGln -> ? [Nachiappan 2020]; 4-thiouracil 5'-phosphate + diphosphate + L-glutaminyl-tRNAGln -> ? [Nachiappan 2020]; ATP + L-glutamate + tRNAGln -> AMP + diphosphate + L-glutamyl-tRNAGln [Nachiappan 2020]; L-glutaminyl-AMP + tRNAGln -> L-glutaminyl-tRNAGln + AMP [Nachiappan 2020]

Protein in Bos taurus: studied in [Walker 1983]
Substrates and products in Bos taurus: ATP + L-glutamine + tRNAGln -> AMP + diphosphate + L-glutaminyl-tRNAGln [Walker 1983]
Localisation in Bos taurus: mitochondrion [Walker 1983]
Source tissue in Bos taurus: liver [Walker 1983]
Molecular weight in Bos taurus: 138000 Da (gel filtration) [Walker 1983]

Protein in Mus musculus: studied in [Norcum 1989, Wong 2008]
Source tissue in Mus musculus: erythroleukemia cell [Norcum 1989]
Subunits in Mus musculus: More enzyme is part of a high molecular mass aminoacyl-tRNA synthetase complex, which has a coherent structure, that can be visualized by electron microscopy [Norcum 1989]; determination of glutamyl/glutaminyl-tRNA synthetase domain sequences in the proteosome of the organism, classification of proteins into homologous groups by determination and validation of Markov clusters of homologous subsequences, MACHOS, for structure-function analysis, method evaluation, overview [Wong 2008]
Names used in Mus musculus: glutamyl/glutaminyl-tRNA synthetase [Wong 2008]

Protein in Deinococcus radiodurans R1 / ATCC 13939 / DSM 20539: glnS (P56926) [Deniziak 2007]
Natural substrates and products in Deinococcus radiodurans R1 / ATCC 13939 / DSM 20539: ATP + L-glutamine + tRNAGln -> AMP + diphosphate + L-glutaminyl-tRNAGln [Deniziak 2007]
Substrates and products in Deinococcus radiodurans R1 / ATCC 13939 / DSM 20539: ATP + L-glutamine + tRNAGln(CUG) -> AMP + diphosphate + L-glutaminyl-tRNAGln(CUG) [Deniziak 2007]; ATP + L-glutamine + tRNAGln(UUG) -> AMP + diphosphate + L-glutaminyl-tRNAGln(UUG) [Deniziak 2007]; the Deinococcus radiodurans GlnRS is a structural hybrid between conventional GlnRS and AdT, EC 6.3.5.6, structurefunction relationship, the Yqey domain is involved in tRNAGln recognition and plays the role of an affinity enhancer of GlnRS for tRNAGln acting only in cis, overview [Deniziak 2007]

Protein in Pseudomonas aeruginosa: studied in [Akochy 2004]
Substrates and products in Pseudomonas aeruginosa: ATP + L-glutamine + tRNAGln -> AMP + diphosphate + L-glutaminyl-tRNAGln [Akochy 2004]
Purification in Pseudomonas aeruginosa: partial [Akochy 2004]
Names used in Pseudomonas aeruginosa: GlnRS [Akochy 2004]

Protein in Albizia julibrissin: studied in [Lea 1973]
Substrates and products in Albizia julibrissin: ATP + L-glutamine + tRNAGln -> AMP + diphosphate + L-glutaminyl-tRNAGln [Lea 1973]
Source tissue in Albizia julibrissin: cotyledon (of seedlings) [Lea 1973]

Protein in Trypanosoma brucei: studied in [Rinehart 2004]
Natural substrates and products in Trypanosoma brucei: ATP + L-glutamine + tRNAGln -> AMP + diphosphate + L-glutaminyl-tRNAGln [Rinehart 2004]
Localisation in Trypanosoma brucei: mitochondrion [Rinehart 2004]

Protein in Caenorhabditis elegans / Drosophila melanogaster / Rattus norvegicus: studied in [Wong 2008]
Subunits in Caenorhabditis elegans / Drosophila melanogaster / Rattus norvegicus: determination of glutamyl/glutaminyl-tRNA synthetase domain sequences in the proteosome of the organism, classification of proteins into homologous groups by determination and validation of Markov clusters of homologous subsequences, MACHOS, for structure-function analysis, method evaluation, overview [Wong 2008]
Names used in Caenorhabditis elegans / Drosophila melanogaster / Rattus norvegicus: glutamyl/glutaminyl-tRNA synthetase [Wong 2008]

Protein in Saccharomyces cerevisiae ATCC 204508 / S288c: GLN4 (P13188) [Hadd 2014]
Natural substrates and products in Saccharomyces cerevisiae ATCC 204508 / S288c: ATP + L-glutamine + tRNAGln -> AMP + diphosphate + L-glutaminyl-tRNAGln [Hadd 2014]
Substrates and products in Saccharomyces cerevisiae ATCC 204508 / S288c: ATP + L-glutamine + tRNAGln -> AMP + diphosphate + L-glutaminyl-tRNAGln (a two-step aminoacylation reaction) [Hadd 2014]

Protein in Saccharomyces cerevisiae ATCC 204508: GLN4 (P13188) [Grant 2013]
Natural substrates and products in Saccharomyces cerevisiae ATCC 204508: ATP + L-glutamine + tRNAGln -> AMP + diphosphate + L-glutaminyl-tRNAGln [Grant 2013]

Protein in Toxoplasma gondii ATCC 50611 / Me49: TGME49_217460 (A0A125YXL3) [van Rooyen 2015]
Natural substrates and products in Toxoplasma gondii ATCC 50611 / Me49: ATP + L-glutamine + tRNAGln -> AMP + diphosphate + L-glutaminyl-tRNAGln [van Rooyen 2015]

References:
[Walker 1983] Walker, E.J.; Treacy, G.B.; Jeffrey, P.D. Molecular weights of mitochondrial and cytoplasmic aminoacyl-tRNA synthetases of beef liver and their complexes (1983), Biochemistry, 22, 1934-1941.
[Lea 1973] Lea, P.J.; Fowden, L. Amino acid substrate specificity of asparaginyl-, aspartyl- and glutaminyl-tRNA synthetase isolated from higher plants (1973), Phytochemistry, 12, 1903-1916.
[Norcum 1989] Norcum, M.T. Isolation and electron microscopic characterization of the high molecular mass aminoacyl-tRNA synthetase complex from murine erythroleukemia cells (1989), J. Biol. Chem., 264, 15043-15051.
[Krzyzaniak 2000] Krzyzaniak, A.; Siatecka, M.; Szyk, A.; Mucha, P.; Rekowski, P.; Kupryszewski, G.; Barciszewski, J. Specific induction of Z-DNA conformation by a nuclear localization signal peptide of lupin glutaminyl tRNA synthetase (2000), Mol. Biol. Rep., 27, 51-54.
[Akochy 2004] Akochy, P.M.; Bernard, D.; Roy, P.H.; Lapointe, J. Direct glutaminyl-tRNA biosynthesis and indirect asparaginyl-tRNA biosynthesis in Pseudomonas aeruginosa PAO1 (2004), J. Bacteriol., 186, 767-776.
[Rinehart 2004] Rinehart, J.; Horn, E.K.; Wei, D.; Soll, D.; Schneider, A. Non-canonical eukaryotic glutaminyl- and glutamyl-tRNA synthetases form mitochondrial aminoacyl-tRNA in Trypanosoma brucei (2004), J. Biol. Chem., 279, 1161-1166.
[Deniziak 2004] Deniziak, M.A.; Sauter, C.; Becker, H.D.; Giege, R.; Kern, D. Crystallization and preliminary X-ray characterization of the atypical glutaminyl-tRNA synthetase from Deinococcus radiodurans (2004), Acta Crystallogr. Sect. D, 60, 2361-2363.
[Deniziak 2007] Deniziak, M.; Sauter, C.; Becker, H.D.; Paulus, C.A.; Giege, R.; Kern, D. Deinococcus glutaminyl-tRNA synthetase is a chimer between proteins from an ancient and the modern pathways of aminoacyl-tRNA formation (2007), Nucleic Acids Res., 35, 1421-1431.
[Wong 2008] Wong, S.; Ragan, M.A. MACHOS: Markov clusters of homologous subsequences (2008), Bioinformatics, 24, i77-i85.
[Grant 2013] Grant, T.D.; Luft, J.R.; Wolfley, J.R.; Snell, M.E.; Tsuruta, H.; Corretore, S.; Quartley, E.; Phizicky, E.M.; Grayhack, E.J.; Snell, E.H. The structure of yeast glutaminyl-tRNA synthetase and modeling of its interaction with tRNA (2013), J. Mol. Biol., 425, 2480-2493.
[Hadd 2014] Hadd, A.; Perona, J.J. Coevolution of specificity determinants in eukaryotic glutamyl- and glutaminyl-tRNA synthetases (2014), J. Mol. Biol., 426, 3619-3633 .
[van Rooyen 2015] van Rooyen, J.M.; Hakimi, M.A.; Belrhali, H. Recombinant expression, purification, and crystallization of the glutaminyl-tRNA synthetase from Toxoplasma gondii (2015), Protein Expr. Purif., 110, 115-121 .
[Nachiappan 2020] Nachiappan, M.; Jain, V.; Sharma, A.; Manickam, Y.; Jeyakanthan, J. Conformational changes in glutaminyl-tRNA synthetases upon binding of the substratesand analogs using molecular docking and molecular dynamics approaches (2020), J. Biomol. Struct. Dyn., 38, 1575-1589.